General diagram of Cu‐responsive paths in the cells of filamentous fungi at the proteome level
A proteomic‐based investigation of potential copper‐responsive biomarkers: Proteins, conceptual networks, and metabolic pathways featuring Penicillium janthinellum from a heavy metal‐polluted ecological niche. Xin Feng, et al. Microbiologyopen. 2017 Aug;6(4):e00485. PMC5552966, F9

A general diagram of Cu‐responsive paths in the cells of filamentous fungi at the proteome level. This diagram depicts the paths and components that respond to Cu stress and indicates how the fungi change their proteomes to address changes in Cu concentration. The details have been described in the Discussion. The broken lines with arrows suggest the Cu stress signaling paths and involved components. ADDH, ATP‐dependent DNA helicase II; ADRH, ATP‐dependent RNA helicase; CP, catalase‐peroxidase; CSP, calcium signaling pathway; DPs, differentially expressed proteins; ECS, epithelial cell signaling in H. pylori infection; GnRH, GnRH signaling pathway; HD, Hedgehog signaling pathway; Hsp, heat shock protein; 14‐3‐3, 14‐3‐3 proteins; ISP, insulin signaling pathway; MAPK, MAPK signaling pathway; NOD, NOD‐like receptor signaling pathway; NSP, neurotrophin signaling pathway; OP, oxidative phosphorylation; RIG, RIG‐I‐like receptor signaling pathway; ROS, reactive oxygen species; RuvBH, ATP‐dependent RuvB helicase; SOD, superoxide dismutase; SS, spermidine synthase; STPP, serine/threonine‐protein phosphatase; TCA, citrate cycle
